# surA-pdxA-rsmA-apaGH

Organism: Escherichia coli K-12 MG1655
Source: RegulonDB 14.5
Location: 50380-57109, reverse strand
Promoter sequences: the transcription start is the capital letter

Genes in order:
1. lptD (b0054): lipopolysaccharide assembly protein LptD
2. surA (b0053): chaperone SurA
3. pdxA (b0052): 4-hydroxythreonine-4-phosphate dehydrogenase
4. rsmA (b0051): 16S rRNA (A1518/A1519-N6-dimethyltransferase
5. apaG (b0050): DUF525 domain-containing protein ApaG
6. apaH (b0049): diadenosine tetraphosphatase

Transcription units:
- lptD, from promoter impp1 (sigma70), start -47 from lptD, sequence gacgctattcggacaggattaacactagcgtagagatgacgagtacgttagtctctgaccGtttgtcacgcgcaacgttac. Unrated evidence.
- lptD, from promoter impp2 (sigma70), start -132 from lptD, sequence cgttttccggctgcggtcaattgtgggacatcgcctataatttgcattatcatacctgtcAttcaatgccgtgcctaacac. Unrated evidence.
- lptD, surA, pdxA, from promoter impp3 (sigma24), start -227 from lptD, sequence ggccacgccaatgatttttccccaatactgcatatattccccaaatcgacacacggatatCagggctatctcccacaatat. Weak evidence, PMID 11274153.
- rsmA, apaG, apaH, from promoter rsmAp, start -158 from rsmA, sequence aacgccgacgccgtgctggcgatgtaccacgatcagggtcttcccgtgctaaaataccagGgcttcgggcgcggtgtgaac. Weak evidence, PMID 2670894.
- pdxA, rsmA, apaG, apaH, from promoter pdxAp; activated by Fis. Weak evidence, PMID 11844765.
- apaG, apaH, from promoter apaGp, start -428 from apaG, sequence aacctgccttataacatctccacgccgttgatgttccatctgtttagctatactgatgccAttgccgacatgcactttatg. Weak evidence, PMID 3031429.
- pdxA, rsmA, from promoter pdxAp; activated by Fis. Strong evidence, PMID 11844765.
- surA, pdxA, rsmA, apaG, apaH, from promoter surAp (sigma24). Strong evidence, PMID 2165476, 2670894.
